An enzyme

Reaction:
UDP-N-acetyl-alpha-D-galactosamine + N,N'-diacetyl-alpha-D-bacillosaminyl-diphospho-tritrans,heptacis-undecaprenol = UDP + N-acetyl-D-galactosaminyl-alpha-(1->3)-N,N'-diacetyl-alpha-D-bacillosaminyl-diphospho-tritrans,heptacis-undecaprenol

Reactions in KEGG:
UDP-N-acetyl-D-galactosamine + N,N'-Diacetyl-alpha-D-bacillosaminyldiphospho-tritrans,heptacis-undecaprenol <=> UDP + N-Acetyl-D-galactosaminyl-alpha-(1->3)-N,N'-diacetyl-alpha-D-bacillosaminyldiphospho-tritrans,heptacis-undecaprenol (R10188)

Substrates:
UDP-N-acetyl-alpha-D-galactosamine; N,N'-diacetyl-alpha-D-bacillosaminyl-diphospho-tritrans,heptacis-undecaprenol

Products:
UDP; N-acetyl-D-galactosaminyl-alpha-(1->3)-N,N'-diacetyl-alpha-D-bacillosaminyl-diphospho-tritrans,heptacis-undecaprenol

The enzyme described above: N,N'-diacetylbacillosaminyl-diphospho-undecaprenol alpha-1,3-N-acetylgalactosaminyltransferase
EC 2.4.1.290
Class: Transferases > Glycosyltransferases > Hexosyltransferases
Systematic name: UDP-N-acetyl-alpha-D-galactosamine:N,N'-diacetyl-alpha-D-bacillosaminyl-diphospho-tritrans,heptacis-undecaprenol 3-alpha-N-acetyl-D-galactosaminyltransferase
Also called: PglA

Comment:
Isolated from Campylobacter jejuni. Part of a bacterial N-linked glycosylation pathway.

Orthologs:
N,N'-diacetylbacillosaminyl-diphospho-undecaprenol alpha-1,3-N-acetylgalactosaminyltransferase (pglA, K15914)

History:
EC 2.4.1.290 created 2012

References:
Glover KJ et al. In vitro assembly of the undecaprenylpyrophosphate-linked heptasaccharide for prokaryotic N-linked glycosylation. Proc Natl Acad Sci U S A 102:14255-9 (2005) PMID:16186480
